Dlk1: innate immunity interactions
Curated in InnateDB. Organism: Mus musculus.

Ctnnb1 interacts with Dlk1 (physical association; Dlk1 dna). chromatin immunoprecipitation assay, fibroblast, embryonic fibroblast cell line, PMID 25681392
Dnajc2 interacts with Dlk1 (physical association; Dlk1 dna). chromatin immunoprecipitation assay, embryonic stem cell, embryo, PMID 25361733
Prmt5 interacts with Dlk1 (physical association; Dlk1 dna). chromatin immunoprecipitation assay, fibroblast, embryonic fibroblast cell line, PMID 25681392
Smarca4 interacts with Dlk1 (physical association; Dlk1 dna). chromatin immunoprecipitation assay, fibroblast, embryonic fibroblast cell line, PMID 25681392